RHEA:24624: threonine--tRNA ligase (part 2 of 3)

- Flavobacterium johnsoniae (strain ATCC 17061 / DSM 2064 / JCM 8514 / BCRC 14874 / CCUG 350202 / NBRC 14942 / NCIMB 11054 / UW101) (Cytophaga johnsonae): thrS, Threonine--tRNA ligase (A5FP01; by sequence model)
- Flavobacterium psychrophilum (strain ATCC 49511 / DSM 21280 / CIP 103535 / JIP02/86): thrS, Threonine--tRNA ligase (A6GY22; by sequence model)
- Francisella philomiragia subsp. philomiragia (strain ATCC 25017 / CCUG 19701 / FSC 153 / O#319-036): thrS, Threonine--tRNA ligase (B0TY89; by sequence model)
- Francisella tularensis subsp. holarctica (strain FTNF002-00 / FTA): thrS, Threonine--tRNA ligase (A7NDB6; by sequence model)
- Francisella tularensis subsp. holarctica (strain LVS): thrS, Threonine--tRNA ligase (Q2A2J0; by sequence model)
- Francisella tularensis subsp. holarctica (strain OSU18): thrS, Threonine--tRNA ligase (Q0BL41; by sequence model)
- Francisella tularensis subsp. mediasiatica (strain FSC147): thrS, Threonine--tRNA ligase (B2SGS3; by sequence model)
- Francisella tularensis subsp. novicida (strain ATCC 15482 / CCUG 33449 / U112): thrS, Threonine--tRNA ligase (A0Q762; by sequence model)
- Francisella tularensis subsp. tularensis (strain FSC 198): thrS, Threonine--tRNA ligase (Q14I20; by sequence model)
- Francisella tularensis subsp. tularensis (strain SCHU S4 / Schu 4): thrS, Threonine--tRNA ligase (Q5NGL8; by sequence model)
- Francisella tularensis subsp. tularensis (strain WY96-3418): thrS, Threonine--tRNA ligase (A4IX68; by sequence model)
- Fusobacterium nucleatum subsp. nucleatum (strain ATCC 25586 / DSM 15643 / BCRC 10681 / CIP 101130 / JCM 8532 / KCTC 2640 / LMG 13131 / VPI 4355): thrS, Threonine--tRNA ligase (Q8RFS6; by sequence model)
- Geobacillus kaustophilus (strain HTA426): thrS, Threonine--tRNA ligase (Q5KWD2; by sequence model)
- Geobacillus sp. (strain WCH70): thrS, Threonine--tRNA ligase (C5D639; by sequence model)
- Geobacter sp. (strain M21): thrS, Threonine--tRNA ligase (C6DYJ5; by sequence model)
- Geobacter sulfurreducens (strain ATCC 51573 / DSM 12127 / PCA): thrS, Threonine--tRNA ligase (Q74D04; by sequence model)
- Gillisella ampelina (strain ATCC BAA-846 / DSM 112012 / S4) (Agrobacterium vitis): thrS, Threonine--tRNA ligase (B9JWF4; by sequence model)
- Glaesserella parasuis serovar 5 (strain SH0165) (Haemophilus parasuis): thrS, Threonine--tRNA ligase (B8F5H9; by sequence model)
- Gloeobacter violaceus (strain ATCC 29082 / PCC 7421): thrS, Threonine--tRNA ligase (Q7NCU0; by sequence model)
- Gluconacetobacter diazotrophicus (strain ATCC 49037 / DSM 5601 / CCUG 37298 / CIP 103539 / LMG 7603 / PAl5): thrS, Threonine--tRNA ligase (A9HFP5; by sequence model)
- Gluconobacter oxydans (strain 621H) (Gluconobacter suboxydans): thrS, Threonine--tRNA ligase (Q5FSP9; by sequence model)
- Granulibacter bethesdensis (strain ATCC BAA-1260 / CGDNIH1): thrS, Threonine--tRNA ligase (Q0BRP0; by sequence model)
- Haemophilus ducreyi (strain 35000HP / ATCC 700724): thrS, Threonine--tRNA ligase (Q7VKR9; by sequence model)
- Haemophilus influenzae (strain 86-028NP): thrS, Threonine--tRNA ligase (Q4QK77; by sequence model)
- Haemophilus influenzae (strain ATCC 51907 / DSM 11121 / KW20 / Rd): thrS, Threonine--tRNA ligase (P43014; by sequence model)
- Haemophilus influenzae (strain PittEE): thrS, Threonine--tRNA ligase (A5UBX5; by sequence model)
- Haemophilus influenzae (strain PittGG): thrS, Threonine--tRNA ligase (A5UEK1; by sequence model)
- Hahella chejuensis (strain KCTC 2396): thrS, Threonine--tRNA ligase (Q2SDJ2; by sequence model)
- Halalkalibacterium halodurans (strain ATCC BAA-125 / DSM 18197 / FERM 7344 / JCM 9153 / C-125) (Bacillus halodurans): thrS, Threonine--tRNA ligase (Q9K866; by sequence model)
- Haloarcula marismortui (strain ATCC 43049 / DSM 3752 / JCM 8966 / VKM B-1809) (Halobacterium marismortui): thrS, Threonine--tRNA ligase (Q5UX65; by sequence model)
- Halobacterium salinarum (strain ATCC 29341 / DSM 671 / R1): thrS, Threonine--tRNA ligase (B0R6G6; by sequence model)
- Halobacterium salinarum (strain ATCC 700922 / JCM 11081 / NRC-1) (Halobacterium halobium): thrS, Threonine--tRNA ligase (Q9HP27; by sequence model)
- Haloquadratum walsbyi (strain DSM 16790 / HBSQ001): thrS, Threonine--tRNA ligase (Q18H54; by sequence model)
- Halorhodospira halophila (strain DSM 244 / SL1) (Ectothiorhodospira halophila (strain DSM 244 / SL1)): thrS, Threonine--tRNA ligase (A1WU53; by sequence model)
- Hamiltonella defensa subsp. Acyrthosiphon pisum (strain 5AT): thrS, Threonine--tRNA ligase (C4K776; by sequence model)
- Helicobacter acinonychis (strain Sheeba): thrS, Threonine--tRNA ligase (Q17VZ5; by sequence model)
- Helicobacter hepaticus (strain ATCC 51449 / 3B1): thrS, Threonine--tRNA ligase (Q7VJ09; by sequence model)
- Helicobacter pylori (strain ATCC 700392 / 26695) (Campylobacter pylori): thrS, Threonine--tRNA ligase (P56071; by sequence model)
- Helicobacter pylori (strain DSM 105292 / G27): thrS, Threonine--tRNA ligase (B5Z9Q1; by sequence model)
- Helicobacter pylori (strain HPAG1): thrS, Threonine--tRNA ligase (Q1CV33; by sequence model)
- Helicobacter pylori (strain J99 / ATCC 700824) (Campylobacter pylori J99): thrS, Threonine--tRNA ligase (Q9ZMV3; by sequence model)
- Helicobacter pylori (strain P12): thrS, Threonine--tRNA ligase (B6JPM2; by sequence model)
- Helicobacter pylori (strain Shi470): thrS, Threonine--tRNA ligase (B2URV1; by sequence model)
- Herminiimonas arsenicoxydans: thrS, Threonine--tRNA ligase (A4G619; by sequence model)
- Histophilus somni (strain 129Pt) (Haemophilus somnus): thrS, Threonine--tRNA ligase (Q0I3M2; by sequence model)
- Histophilus somni (strain 2336) (Haemophilus somnus): thrS, Threonine--tRNA ligase (B0UU42; by sequence model)
- Hydrogenovibrio crunogenus (strain DSM 25203 / XCL-2) (Thiomicrospira crunogena): thrS, Threonine--tRNA ligase (Q31F14; by sequence model)
- Hyperthermus butylicus (strain DSM 5456 / JCM 9403 / PLM1-5): thrS, Threonine--tRNA ligase (A2BLF3; by sequence model)
- Hyphomonas neptunium (strain ATCC 15444): thrS, Threonine--tRNA ligase (Q0BXC2; by sequence model)
- Idiomarina loihiensis (strain ATCC BAA-735 / DSM 15497 / L2-TR): thrS, Threonine--tRNA ligase (Q5QYN4; by sequence model)
- Janthinobacterium sp. (strain Marseille) (Minibacterium massiliensis): thrS, Threonine--tRNA ligase (A6SY30; by sequence model)
- Klebsiella variicola (strain 342) (Klebsiella pneumoniae): thrS, Threonine--tRNA ligase (B5XQC6; by sequence model)
- Kosmotoga olearia (strain ATCC BAA-1733 / DSM 21960 / TBF 19.5.1): thrS, Threonine--tRNA ligase (C5CI64; by sequence model)
- Lacticaseibacillus casei (strain BL23) (Lactobacillus casei): thrS, Threonine--tRNA ligase (B3WF49; by sequence model)
- Lacticaseibacillus paracasei (strain ATCC 334 / BCRC 17002 / CCUG 31169 / CIP 107868 / KCTC 3260 / NRRL B-441) (Lactobacillus paracasei): thrS, Threonine--tRNA ligase (Q037Z6; by sequence model)
- Lactiplantibacillus plantarum (strain ATCC BAA-793 / NCIMB 8826 / WCFS1) (Lactobacillus plantarum): thrS, Threonine--tRNA ligase (Q88WU9; by sequence model)
- Lactobacillus acidophilus (strain ATCC 700396 / NCK56 / N2 / NCFM): thrS, Threonine--tRNA ligase (Q5FIW3; by sequence model)
- Lactobacillus gasseri (strain ATCC 33323 / DSM 20243 / BCRC 14619 / CIP 102991 / JCM 1131 / KCTC 3163 / NCIMB 11718 / NCTC 13722 / AM63): thrS, Threonine--tRNA ligase (Q041U6; by sequence model)
- Lactobacillus helveticus (strain DPC 4571): thrS, Threonine--tRNA ligase (A8YWE1; by sequence model)
- Lactobacillus johnsonii (strain CNCM I-12250 / La1 / NCC 533): thrS, Threonine--tRNA ligase (Q74IC0; by sequence model)
- Lactococcus lactis subsp. cremoris (strain MG1363): thrS, Threonine--tRNA ligase (A2RN48; by sequence model)
- Lactococcus lactis subsp. cremoris (strain SK11): thrS, Threonine--tRNA ligase (Q02WN1; by sequence model)
- Lactococcus lactis subsp. lactis (strain IL1403) (Streptococcus lactis): thrS, Threonine--tRNA ligase (Q9CED2; by sequence model)
- Laribacter hongkongensis (strain HLHK9): thrS, Threonine--tRNA ligase (C1DDA6; by sequence model)
- Latilactobacillus sakei subsp. sakei (strain 23K) (Lactobacillus sakei subsp. sakei): thrS, Threonine--tRNA ligase (Q38VT0; by sequence model)
- Lawsonia intracellularis (strain PHE/MN1-00): thrS, Threonine--tRNA ligase (Q1MRV8; by sequence model)
- Legionella pneumophila (strain Corby): thrS, Threonine--tRNA ligase (A5IAK9; by sequence model)
- Legionella pneumophila (strain Lens): thrS, Threonine--tRNA ligase (Q5WT82; by sequence model)
- Legionella pneumophila (strain Paris): thrS, Threonine--tRNA ligase (Q5X1H3; by sequence model)
- Legionella pneumophila subsp. pneumophila (strain Philadelphia 1 / ATCC 33152 / DSM 7513): thrS, Threonine--tRNA ligase (Q5ZS05; by sequence model)
- Leifsonia xyli subsp. xyli (strain CTCB07): thrS, Threonine--tRNA ligase (Q6AFC3; by sequence model)
- Leptospira borgpetersenii serovar Hardjo-bovis (strain JB197): thrS, Threonine--tRNA ligase (Q04R58; by sequence model)
- Leptospira borgpetersenii serovar Hardjo-bovis (strain L550): thrS, Threonine--tRNA ligase (Q04ZG7; by sequence model)
- Leptospira interrogans serogroup Icterohaemorrhagiae serovar Lai (strain 56601): thrS, Threonine--tRNA ligase (Q8F6R1; by sequence model)
- Leptospira interrogans serogroup Icterohaemorrhagiae serovar copenhageni (strain Fiocruz L1-130): thrS, Threonine--tRNA ligase (Q72PK6; by sequence model)
- Leptothrix cholodnii (strain ATCC 51168 / LMG 8142 / SP-6) (Leptothrix discophora (strain SP-6)): thrS, Threonine--tRNA ligase (B1XYZ3; by sequence model)
- Leuconostoc citreum (strain KM20): thrS, Threonine--tRNA ligase (B1MXZ5; by sequence model)
- Leuconostoc mesenteroides subsp. mesenteroides (strain ATCC 8293 / DSM 20343 / BCRC 11652 / CCM 1803 / JCM 6124 / NCDO 523 / NBRC 100496 / NCIMB 8023 / NCTC 12954 / NRRL B-1118 / 37Y): thrS, Threonine--tRNA ligase (Q03YF0; by sequence model)
- Levilactobacillus brevis (strain ATCC 367 / BCRC 12310 / CIP 105137 / JCM 1170 / LMG 11437 / NCIMB 947 / NCTC 947) (Lactobacillus brevis): thrS, Threonine--tRNA ligase (Q03RK3; by sequence model)
- Ligilactobacillus salivarius (strain UCC118) (Lactobacillus salivarius): thrS, Threonine--tRNA ligase (Q1WUN2; by sequence model)
- Listeria innocua serovar 6a (strain ATCC BAA-680 / CLIP 11262): thrS, Threonine--tRNA ligase (Q92BF5; by sequence model)
- Listeria monocytogenes serotype 4a (strain HCC23): thrS, Threonine--tRNA ligase (B8DHI9; by sequence model)
- Listeria monocytogenes serotype 4b (strain CLIP80459): thrS, Threonine--tRNA ligase (C1KVK6; by sequence model)
- Listeria monocytogenes serotype 4b (strain F2365): thrS, Threonine--tRNA ligase (Q71ZA9; by sequence model)
- Listeria monocytogenes serovar 1/2a (strain ATCC BAA-679 / EGD-e): thrS, Threonine--tRNA ligase (Q8Y6X2; by sequence model)
- Listeria welshimeri serovar 6b (strain ATCC 35897 / DSM 20650 / CCUG 15529 / CIP 8149 / NCTC 11857 / SLCC 5334 / V8): thrS, Threonine--tRNA ligase (A0AJ08; by sequence model)
- Magnetococcus marinus (strain ATCC BAA-1437 / JCM 17883 / MC-1): thrS, Threonine--tRNA ligase (A0L4J6; by sequence model)
- Mannheimia succiniciproducens (strain KCTC 0769BP / MBEL55E): thrS, Threonine--tRNA ligase (Q65TQ0; by sequence model)
- Maricaulis maris (strain MCS10) (Caulobacter maris): thrS, Threonine--tRNA ligase (Q0AM08; by sequence model)
- Maridesulfovibrio salexigens (strain ATCC 14822 / DSM 2638 / NCIMB 8403 / VKM B-1763) (Desulfovibrio salexigens): thrS, Threonine--tRNA ligase (C6BRH1; by sequence model)
- Marinobacter nauticus (strain ATCC 700491 / DSM 11845 / VT8) (Marinobacter aquaeolei): thrS, Threonine--tRNA ligase (A1U2C3; by sequence model)
- Marinomonas sp. (strain MWYL1): thrS, Threonine--tRNA ligase (A6VYI1; by sequence model)
- Mesorhizobium japonicum (strain LMG 29417 / CECT 9101 / MAFF 303099) (Mesorhizobium loti (strain MAFF 303099)): thrS, Threonine--tRNA ligase (Q98LR2; by sequence model)
- Metallosphaera sedula (strain ATCC 51363 / DSM 5348 / JCM 9185 / NBRC 15509 / TH2): thrS-cat, Threonine--tRNA ligase catalytic subunit (A4YH38; by sequence model)
- Methanobrevibacter smithii (strain ATCC 35061 / DSM 861 / OCM 144 / PS): thrS, Threonine--tRNA ligase (A5UMJ1; by sequence model)
- Methanocaldococcus jannaschii (strain ATCC 43067 / DSM 2661 / JAL-1 / JCM 10045 / NBRC 100440) (Methanococcus jannaschii): thrS, Threonine--tRNA ligase (Q58597; by sequence model)
- Methanocella arvoryzae (strain DSM 22066 / NBRC 105507 / MRE50): thrS, Threonine--tRNA ligase (Q0W3X9; by sequence model)
- Methanococcoides burtonii (strain DSM 6242 / NBRC 107633 / OCM 468 / ACE-M): thrS, Threonine--tRNA ligase (Q12WD4; by sequence model)
- Methanococcus aeolicus (strain ATCC BAA-1280 / DSM 17508 / OCM 812 / Nankai-3): thrS, Threonine--tRNA ligase (A6UW94; by sequence model)
- Methanococcus maripaludis (strain C5 / ATCC BAA-1333): thrS, Threonine--tRNA ligase (A4FZ87; by sequence model)
- Methanococcus maripaludis (strain C6 / ATCC BAA-1332): thrS, Threonine--tRNA ligase (A9A6L7; by sequence model)
- Methanococcus maripaludis (strain C7 / ATCC BAA-1331): thrS, Threonine--tRNA ligase (A6VJ50; by sequence model)
- Methanococcus maripaludis (strain DSM 14266 / JCM 13030 / NBRC 101832 / S2 / LL): thrS, Threonine--tRNA ligase (Q6M057; by sequence model)
- Methanococcus vannielii (strain ATCC 35089 / DSM 1224 / JCM 13029 / OCM 148 / SB): thrS, Threonine--tRNA ligase (A6US27; by sequence model)
- Methanoculleus marisnigri (strain ATCC 35101 / DSM 1498 / JR1): thrS, Threonine--tRNA ligase (A3CTJ9; by sequence model)
- Methanopyrus kandleri (strain AV19 / DSM 6324 / JCM 9639 / NBRC 100938): thrS, Threonine--tRNA ligase (Q8TXW5; by sequence model)
- Methanoregula boonei (strain DSM 21154 / JCM 14090 / 6A8): thrS, Threonine--tRNA ligase (A7I6P0; by sequence model)
- Methanosarcina acetivorans (strain ATCC 35395 / DSM 2834 / JCM 12185 / C2A): thrS, Threonine--tRNA ligase (Q8TLX7; by sequence model)
- Methanosarcina barkeri (strain Fusaro / DSM 804): thrS, Threonine--tRNA ligase (Q467V2; by sequence model)
- Methanosarcina mazei (strain ATCC BAA-159 / DSM 3647 / Goe1 / Go1 / JCM 11833 / OCM 88) (Methanosarcina frisia): thrS, Threonine--tRNA ligase (Q8PRY4; by sequence model)
- Methanosphaera stadtmanae (strain ATCC 43021 / DSM 3091 / JCM 11832 / MCB-3): thrS, Threonine--tRNA ligase (Q2NE13; by sequence model)
- Methanosphaerula palustris (strain ATCC BAA-1556 / DSM 19958 / E1-9c): thrS, Threonine--tRNA ligase (B8GHN2; by sequence model)
- Methanospirillum hungatei JF-1 (strain ATCC 27890 / DSM 864 / NBRC 100397 / JF-1): thrS, Threonine--tRNA ligase (Q2FPK3; by sequence model)
- Methanothermobacter thermautotrophicus (strain ATCC 29096 / DSM 1053 / JCM 10044 / NBRC 100330 / Delta H) (Methanobacterium thermoautotrophicum): thrS, Threonine--tRNA ligase (O27504; by sequence model)
- Methanothrix thermoacetophila (strain DSM 6194 / JCM 14653 / NBRC 101360 / PT) (Methanosaeta thermophila): thrS, Threonine--tRNA ligase (A0B8D4; by sequence model)
- Methylibium petroleiphilum (strain ATCC BAA-1232 / LMG 22953 / PM1): thrS, Threonine--tRNA ligase (A2SH07; by sequence model)
- Methylobacillus flagellatus (strain ATCC 51484 / DSM 6875 / VKM B-1610 / KT): thrS, Threonine--tRNA ligase (Q1GZR7; by sequence model)
- Methylococcus capsulatus (strain ATCC 33009 / NCIMB 11132 / Bath): thrS, Threonine--tRNA ligase (Q60AZ3; by sequence model)
- Micrococcus luteus (strain ATCC 4698 / DSM 20030 / JCM 1464 / CCM 169 / CCUG 5858 / IAM 1056 / NBRC 3333 / NCIMB 9278 / NCTC 2665 / VKM Ac-2230) (Micrococcus lysodeikticus): thrS, Threonine--tRNA ligase (C5CBI2; by sequence model)
- Mycobacterium avium (strain 104): thrS, Threonine--tRNA ligase (A0QID4; by sequence model)
- Mycobacterium bovis (strain ATCC BAA-935 / AF2122/97): thrS, Threonine--tRNA ligase (P67583; by sequence model)
- Mycobacterium bovis (strain BCG / Pasteur 1173P2): thrS, Threonine--tRNA ligase (A1KLW4; by sequence model)
- Mycobacterium bovis (strain BCG / Tokyo 172 / ATCC 35737 / TMC 1019): thrS, Threonine--tRNA ligase (C1AF85; by sequence model)
- Mycobacterium leprae (strain Br4923): thrS, Threonine--tRNA ligase (B8ZUG9; by sequence model)
- Mycobacterium leprae (strain TN): thrS, Threonine--tRNA ligase (O07151; by sequence model)
- Mycobacterium marinum (strain ATCC BAA-535 / M): thrS, Threonine--tRNA ligase (B2HM74; by sequence model)
- Mycobacterium sp. (strain JLS): thrS, Threonine--tRNA ligase (A3PYU0; by sequence model)
- Mycobacterium sp. (strain KMS): thrS, Threonine--tRNA ligase (A1UF79; by sequence model)
- Mycobacterium sp. (strain MCS): thrS, Threonine--tRNA ligase (Q1B9T4; by sequence model)
- Mycobacterium tuberculosis (strain ATCC 25177 / H37Ra): thrS, Threonine--tRNA ligase (A5U5W5; by sequence model)
- Mycobacterium tuberculosis (strain ATCC 25618 / H37Rv): thrS, Threonine--tRNA ligase (P9WFT5; by sequence model)
- Mycobacterium tuberculosis (strain CDC 1551 / Oshkosh): thrS, Threonine--tRNA ligase (P9WFT4; by sequence model)
- Mycobacterium ulcerans (strain Agy99): thrS, Threonine--tRNA ligase (A0PSZ4; by sequence model)
- Mycobacteroides abscessus (strain ATCC 19977 / DSM 44196 / CCUG 20993 / CIP 104536 / JCM 13569 / NCTC 13031 / TMC 1543 / L948) (Mycobacterium abscessus): thrS, Threonine--tRNA ligase (B1MCK6; by sequence model)
- Mycolicibacterium gilvum (strain PYR-GCK) (Mycobacterium gilvum (strain PYR-GCK)): thrS, Threonine--tRNA ligase (A4TD09; by sequence model)
- Mycolicibacterium paratuberculosis (strain ATCC BAA-968 / K-10) (Mycobacterium paratuberculosis): thrS, Threonine--tRNA ligase (Q73WE4; by sequence model)
- Mycolicibacterium smegmatis (strain ATCC 700084 / mc(2)155) (Mycobacterium smegmatis): thrS, Threonine--tRNA ligase (A0QWG2; by sequence model)
- Mycolicibacterium vanbaalenii (strain DSM 7251 / JCM 13017 / BCRC 16820 / KCTC 9966 / NRRL B-24157 / PYR-1) (Mycobacterium vanbaalenii): thrS, Threonine--tRNA ligase (A1T868; by sequence model)
- Mycoplasmoides gallisepticum (strain R(low / passage 15 / clone 2)) (Mycoplasma gallisepticum): thrS, Threonine--tRNA ligase (Q7NBT5; by sequence model)
- Mycoplasmoides genitalium (strain ATCC 33530 / DSM 19775 / NCTC 10195 / G37) (Mycoplasma genitalium): thrS, Threonine--tRNA ligase (P47615; by sequence model)
- Mycoplasmoides pneumoniae (strain ATCC 29342 / M129 / Subtype 1) (Mycoplasma pneumoniae): thrS, Threonine--tRNA ligase (P75225; by sequence model)
- Mycoplasmopsis pulmonis (strain UAB CTIP) (Mycoplasma pulmonis): thrS, Threonine--tRNA ligase (Q98PH6; by sequence model)
- Myxococcus xanthus (strain DK1622): thrS, Threonine--tRNA ligase (Q1D6E3; by sequence model)
- Nanoarchaeum equitans (strain Kin4-M): thrS, Threonine--tRNA ligase (Q74MP3; by sequence model)
- Natranaerobius thermophilus (strain ATCC BAA-1301 / DSM 18059 / JW/NM-WN-LF): thrS, Threonine--tRNA ligase (B2A5P2; by sequence model)
- Natronomonas pharaonis (strain ATCC 35678 / DSM 2160 / CIP 103997 / JCM 8858 / NBRC 14720 / NCIMB 2260 / Gabara) (Halobacterium pharaonis): thrS, Threonine--tRNA ligase (Q3IRE7; by sequence model)
- Nautilia profundicola (strain ATCC BAA-1463 / DSM 18972 / AmH): thrS, Threonine--tRNA ligase (B9L5U7; by sequence model)
- Neisseria gonorrhoeae (strain ATCC 700825 / FA 1090): thrS, Threonine--tRNA ligase (Q5F9U4; by sequence model)
- Neisseria meningitidis serogroup A / serotype 4A (strain DSM 15465 / Z2491): thrS, Threonine--tRNA ligase (Q9JVA3; by sequence model)
- Neisseria meningitidis serogroup B (strain ATCC BAA-335 / MC58): thrS, Threonine--tRNA ligase (Q9K095; by sequence model)
- Neisseria meningitidis serogroup C (strain 053442): thrS, Threonine--tRNA ligase (A9M375; by sequence model)
- Nitratidesulfovibrio vulgaris (strain ATCC 29579 / DSM 644 / CCUG 34227 / NCIMB 8303 / VKM B-1760 / Hildenborough) (Desulfovibrio vulgaris): thrS, Threonine--tRNA ligase (Q728R5; by sequence model)
- Nitratidesulfovibrio vulgaris (strain DP4) (Desulfovibrio vulgaris): thrS, Threonine--tRNA ligase (A1VBB4; by sequence model)
- Nitratidesulfovibrio vulgaris (strain DSM 19637 / Miyazaki F) (Desulfovibrio vulgaris): thrS, Threonine--tRNA ligase (B8DPN2; by sequence model)
- Nitrosococcus oceani (strain ATCC 19707 / BCRC 17464 / JCM 30415 / NCIMB 11848 / C-107): thrS, Threonine--tRNA ligase (Q3JC02; by sequence model)
- Nitrosomonas europaea (strain ATCC 19718 / CIP 103999 / KCTC 2705 / NBRC 14298): thrS, Threonine--tRNA ligase (Q82VV1; by sequence model)
- Nitrosomonas eutropha (strain DSM 101675 / C91 / Nm57): thrS, Threonine--tRNA ligase (Q0ADN4; by sequence model)
- Nitrosopumilus maritimus (strain SCM1): thrS, Threonine--tRNA ligase (A9A2B1; by sequence model)
- Nitrosospira multiformis (strain ATCC 25196 / NCIMB 11849 / C 71): thrS, Threonine--tRNA ligase (Q2YBS6; by sequence model)
- Nocardioides sp. (strain ATCC BAA-499 / JS614): thrS, Threonine--tRNA ligase (A1SJ90; by sequence model)
- Novosphingobium aromaticivorans (strain ATCC 700278 / DSM 12444 / CCUG 56034 / CIP 105152 / NBRC 16084 / F199): thrS, Threonine--tRNA ligase (Q2GBX1; by sequence model)
- Oceanobacillus iheyensis (strain DSM 14371 / CIP 107618 / JCM 11309 / KCTC 3954 / HTE831): thrS, Threonine--tRNA ligase (Q8EPF3; by sequence model)
- Oleidesulfovibrio alaskensis (strain ATCC BAA-1058 / DSM 17464 / G20) (Desulfovibrio alaskensis): thrS, Threonine--tRNA ligase (Q30Y11; by sequence model)
- Orientia tsutsugamushi (strain Boryong) (Rickettsia tsutsugamushi): thrS, Threonine--tRNA ligase (A5CD12; by sequence model)
- Orientia tsutsugamushi (strain Ikeda) (Rickettsia tsutsugamushi): thrS, Threonine--tRNA ligase (B3CSS5; by sequence model)
- Paenarthrobacter aurescens (strain TC1): thrS, Threonine--tRNA ligase (A1R735; by sequence model)
- Parabacteroides distasonis (strain ATCC 8503 / DSM 20701 / CIP 104284 / JCM 5825 / NCTC 11152): thrS, Threonine--tRNA ligase (A6L9S2; by sequence model)
- Paraburkholderia phymatum (strain DSM 17167 / CIP 108236 / LMG 21445 / STM815) (Burkholderia phymatum): thrS, Threonine--tRNA ligase (B2JJJ7; by sequence model)
- Paraburkholderia phytofirmans (strain DSM 17436 / LMG 22146 / PsJN) (Burkholderia phytofirmans): thrS, Threonine--tRNA ligase (B2SZG2; by sequence model)
- Paraburkholderia xenovorans (strain LB400): thrS, Threonine--tRNA ligase (Q13WF7; by sequence model)
- Paracidovorax citrulli (strain AAC00-1) (Acidovorax citrulli): thrS, Threonine--tRNA ligase (A1TR39; by sequence model)
- Paracoccus denitrificans (strain Pd 1222): thrS, Threonine--tRNA ligase (A1B0M2; by sequence model)
- Parafrankia sp. (strain EAN1pec): thrS, Threonine--tRNA ligase (A8LE67; by sequence model)
- Paramagnetospirillum magneticum (strain ATCC 700264 / AMB-1) (Magnetospirillum magneticum): thrS, Threonine--tRNA ligase (Q2WAI1; by sequence model)
- Parasynechococcus marenigrum (strain WH8102): thrS, Threonine--tRNA ligase (Q7U662; by sequence model)
- Parvibaculum lavamentivorans (strain DS-1 / DSM 13023 / NCIMB 13966): thrS, Threonine--tRNA ligase (A7HWJ3; by sequence model)
- Pasteurella multocida (strain Pm70): thrS, Threonine--tRNA ligase (P57857; by sequence model)
- Pectobacterium atrosepticum (strain SCRI 1043 / ATCC BAA-672) (Erwinia carotovora subsp. atroseptica): thrS, Threonine--tRNA ligase (Q6D4G8; by sequence model)
- Pectobacterium carotovorum subsp. carotovorum (strain PC1): thrS, Threonine--tRNA ligase (C6DFY6; by sequence model)
- Pediococcus pentosaceus (strain ATCC 25745 / CCUG 21536 / LMG 10740 / 183-1w): thrS, Threonine--tRNA ligase (Q03GB7; by sequence model)
- Pelagibacter ubique (strain HTCC1062): thrS, Threonine--tRNA ligase (Q4FNH9; by sequence model)
- Pelobacter propionicus (strain DSM 2379 / NBRC 103807 / OttBd1): thrS, Threonine--tRNA ligase (A1ARE5; by sequence model)
- Pelodictyon phaeoclathratiforme (strain DSM 5477 / BU-1): thrS, Threonine--tRNA ligase (B4SB93; by sequence model)
- Petrotoga mobilis (strain DSM 10674 / SJ95): thrS, Threonine--tRNA ligase (A9BHF0; by sequence model)
- Phenylobacterium zucineum (strain HLK1): thrS, Threonine--tRNA ligase (B4RE95; by sequence model)
- Phocaeicola vulgatus (strain ATCC 8482 / DSM 1447 / JCM 5826 / CCUG 4940 / NBRC 14291 / NCTC 11154) (Bacteroides vulgatus): thrS, Threonine--tRNA ligase (A6L7J7; by sequence model)
- Photorhabdus laumondii subsp. laumondii (strain DSM 15139 / CIP 105565 / TT01) (Photorhabdus luminescens subsp. laumondii): thrS, Threonine--tRNA ligase (Q7N3P6; by sequence model)
- Phytoplasma australiense: thrS, Threonine--tRNA ligase (B1V8W6; by sequence model)
- Phytoplasma mali (strain AT): thrS, Threonine--tRNA ligase (B3R0I8; by sequence model)
- Polaromonas naphthalenivorans (strain CJ2): thrS, Threonine--tRNA ligase (A1VR77; by sequence model)
- Polaromonas sp. (strain JS666 / ATCC BAA-500): thrS, Threonine--tRNA ligase (Q12BR3; by sequence model)
- Polynucleobacter asymbioticus (strain DSM 18221 / CIP 109841 / QLW-P1DMWA-1) (Polynucleobacter necessarius subsp. asymbioticus): thrS, Threonine--tRNA ligase (A4SX33; by sequence model)
- Polynucleobacter necessarius subsp. necessarius (strain STIR1): thrS, Threonine--tRNA ligase (B1XV14; by sequence model)
- Porphyromonas gingivalis (strain ATCC 33277 / DSM 20709 / CIP 103683 / JCM 12257 / NCTC 11834 / 2561): thrS, Threonine--tRNA ligase (B2RJD6; by sequence model)
- Porphyromonas gingivalis (strain ATCC BAA-308 / W83): thrS, Threonine--tRNA ligase (Q7MVQ5; by sequence model)
- Prochlorococcus marinus (strain AS9601): thrS, Threonine--tRNA ligase (A2BQ78; by sequence model)
- Prochlorococcus marinus (strain MIT 9211): thrS, Threonine--tRNA ligase (A9BAX2; by sequence model)
- Prochlorococcus marinus (strain MIT 9215): thrS, Threonine--tRNA ligase (A8G3W3; by sequence model)
- Prochlorococcus marinus (strain MIT 9301): thrS, Threonine--tRNA ligase (A3PBX1; by sequence model)
- Prochlorococcus marinus (strain MIT 9303): thrS, Threonine--tRNA ligase (A2CAU4; by sequence model)
- Prochlorococcus marinus (strain MIT 9312): thrS, Threonine--tRNA ligase (Q31BT7; by sequence model)
- Prochlorococcus marinus (strain MIT 9313): thrS, Threonine--tRNA ligase (Q7V8D2; by sequence model)
- Prochlorococcus marinus (strain MIT 9515): thrS, Threonine--tRNA ligase (A2BVR0; by sequence model)
- Prochlorococcus marinus (strain NATL1A): thrS, Threonine--tRNA ligase (A2C155; by sequence model)
- Prochlorococcus marinus (strain NATL2A): thrS, Threonine--tRNA ligase (Q46LV3; by sequence model)
- Prochlorococcus marinus (strain SARG / CCMP1375 / SS120): thrS, Threonine--tRNA ligase (Q7VBM8; by sequence model)
- Prochlorococcus marinus subsp. pastoris (strain CCMP1986 / NIES-2087 / MED4): thrS, Threonine--tRNA ligase (Q7V287; by sequence model)
- Prosthecochloris aestuarii (strain DSM 271 / SK 413): thrS, Threonine--tRNA ligase (B4S3D2; by sequence model)
- Proteus mirabilis (strain HI4320): thrS, Threonine--tRNA ligase (B4ETK6; by sequence model)
- Protochlamydia amoebophila (strain UWE25): thrS, Threonine--tRNA ligase (Q6M9L0; by sequence model)
- Pseudarthrobacter chlorophenolicus (strain ATCC 700700 / DSM 12829 / CIP 107037 / JCM 12360 / KCTC 9906 / NCIMB 13794 / A6) (Arthrobacter chlorophenolicus): thrS, Threonine--tRNA ligase (B8H9E8; by sequence model)
- Pseudomonas aeruginosa (strain ATCC 15692 / DSM 22644 / CIP 104116 / JCM 14847 / LMG 12228 / 1C / PRS 101 / PAO1): thrS, Threonine--tRNA ligase (Q9I099; by sequence model)
- Pseudomonas aeruginosa (strain LESB58): thrS, Threonine--tRNA ligase (B7V188; by sequence model)
- Pseudomonas aeruginosa (strain UCBPP-PA14): thrS, Threonine--tRNA ligase (Q02NP1; by sequence model)
- Pseudomonas entomophila (strain DSM 28517 / CCUG 61470 / CECT 7985 / L48): thrS, Threonine--tRNA ligase (Q1IC15; by sequence model)
- Pseudomonas fluorescens (strain Pf0-1): thrS, Threonine--tRNA ligase (Q3KEY2; by sequence model)
- Pseudomonas fluorescens (strain SBW25): thrS, Threonine--tRNA ligase (C3JZN7; by sequence model)
- Pseudomonas paraeruginosa (strain DSM 24068 / PA7) (Pseudomonas aeruginosa (strain PA7)): thrS, Threonine--tRNA ligase (A6V485; by sequence model)
- Pseudomonas putida (strain ATCC 47054 / DSM 6125 / CFBP 8728 / NCIMB 11950 / KT2440): thrS, Threonine--tRNA ligase (Q88K27; by sequence model)
- Pseudomonas putida (strain ATCC 700007 / DSM 6899 / JCM 31910 / BCRC 17059 / LMG 24140 / F1): thrS, Threonine--tRNA ligase (A5W5E1; by sequence model)
- Pseudomonas putida (strain GB-1): thrS, Threonine--tRNA ligase (B0KKR8; by sequence model)
- Pseudomonas putida (strain W619): thrS, Threonine--tRNA ligase (B1J6U4; by sequence model)
- Pseudomonas savastanoi pv. phaseolicola (strain 1448A / Race 6) (Pseudomonas syringae pv. phaseolicola (strain 1448A / Race 6)): thrS, Threonine--tRNA ligase (Q48JS3; by sequence model)
